Reaction: L-threonine (MNXM142) + L-glutamine (MNXM37) + L-glutamate (MNXM741173) = Threonyl-Glutaminyl-Glutamate (MNXM744909) + 2 H2O (WATER)
Mass and charge balanced.
Compounds:
- L-threonine (MNXM142; chebi:57926), C4H9NO3, charge 0, SMILES C[C@@H](O)[C@H]([NH3+])C(=O)[O-]
- L-glutamine (MNXM37; chebi:58359), C5H10N2O3, charge 0, SMILES NC(=O)CC[C@H]([NH3+])C(=O)[O-]
- L-glutamate (MNXM741173; chebi:29985), C5H8NO4, charge -1, SMILES [NH3+][C@@H](CCC(=O)[O-])C(=O)[O-]
- Threonyl-Glutaminyl-Glutamate (MNXM744909; biggM:thrglnglu), C14H23N4O8, charge -1, SMILES C[C@@H](O)[C@@H](N)C(=O)N[C@@H](CCC(N)=O)C(=O)N[C@H](CCC(=O)[O-])C(=O)O
- H2O (WATER; mnx:WATER), H2O, charge 0, SMILES [H]O[H]

The same reaction in each source database:
- BiGG: L-Glutamine + L-Glutamate + L-Threonine = 2 H2O H2O + Threonyl-Glutaminyl-Glutamate
- VMH: 2 Water + Threonyl-Glutaminyl-Glutamate => L-glutamate + L-glutamine + L-threonine

Names: Metabolism (Formation/Degradation) of ThrGlnGlu

Source identifiers: BiGG THRGLNGLUr, VMH THRGLNGLUr
MetaNetX MNXR162972
